# CLEC12B
Organism: Homo sapiens
Protein name: C-type lectin domain family 12 member B

Ligands in cell-cell communication lists:
- ADAM21 (Disintegrin and metalloproteinase domain-containing protein 21): listed by Cellinker (via LIANA), NicheNet v2
- ILDR2 (Immunoglobulin-like domain-containing receptor 2): listed by Cellinker (via LIANA), NicheNet v2